Caption: Signal transduction that epithelium sodium channels involved in. Osteoblast exposure to fluid shear stress leads to influx of sodium. Transmembrane potential is decreased leading to stimulation of voltage-sensitive calcium channel accompanying with calcium influx. An initiation of nitride oxide synthesis may require calcium activation of nitride oxide synthases. For one thing, nitride oxide activates soluble guanylate cyclase and the resulting cyclic guanosine monophosphate activates cyclic guanosine monophosphate-dependent protein kinase II, which phosphorylates substrates leading to activation of the MEK/Erk pathway.[] Extracellular nitride oxide from endothelium e.g., may also stimulate MEK/Erk pathway. For another, activated cyclic guanosine monophosphate-dependent protein kinase II may also enhance expression of epithelium sodium channels. PGE2 derived from cyclooxygenase-2 forms a regulation loop with bone morphogenetic protein/Smad family.
Paper: Role of Epithelium Sodium Channel in Bone Formation. Ruo-Yu Wang, et al. Chin Med J (Engl). 2016 Mar 5;129(5):594-600. PMC4804442, F3
Pathway figure: Signal transduction that epithelium sodium channels involved in
